# cobalamin-independent homocysteine transmethylase (5-methyltetrahydropteroyltriglutamate--homocysteine methyltransferase, metE, UniProt A6V1K5)

Organism: Pseudomonas paraeruginosa PA7
EC: 2.1.1.14

## Reactions catalysed
Homocysteine +  N5-methyl--tetrahydropteroyl tri-L-glutamate => L-Methionine + Tetrahydropteroyltri-L-glutamate

## Function
Catalyzes the transfer of a methyl group from 5-methyltetrahydrofolate to homocysteine resulting in methionine formation.